# Pla2g4f (Cytosolic phospholipase A2 zeta, Q50L41), Mus musculus

Lipid metabolism enzyme curated in SwissLipids (SLP:000001085). Curated reactions: 7.

- H2O + 1-O-hexadecyl-2-(5Z,8Z,11Z,14Z-eicosatetraenoyl)-sn-glycero-3-phosphocholine => 1-O-hexadecyl-sn-glycero-3-phosphocholine + H+ + (5Z,8Z,11Z,14Z)-eicosatetraenoate [RHEA:41068]
- H2O + 1-(5Z,8Z,11Z,14Z-eicosatetraenoyl)-2-O-hexadecyl-sn-glycero-3-phosphocholine => H+ + 2-hexadecyl-sn-glycero-3-phosphocholine + (5Z,8Z,11Z,14Z)-eicosatetraenoate [RHEA:41272]
- 1-hexadecanoyl-sn-glycero-3-phosphocholine + H2O => sn-glycerol 3-phosphate + hexadecanoate + H+ [RHEA:40436]
- 1-hexadecanoyl-2-(5Z,8Z,11Z,14Z-eicosatetraenoyl)-sn-glycero-3-phosphocholine + H2O => 1-hexadecanoyl-sn-glycero-3-phosphocholine + H+ + (5Z,8Z,11Z,14Z)-eicosatetraenoate [RHEA:40428]
- 1-hexadecanoyl-2-(9Z-octadecenoyl)-sn-glycero-3-phosphocholine + H2O => 2-(9Z-octadecenoyl)-sn-glycero-3-phosphocholine + hexadecanoate + H+ [RHEA:38784]
- 1-hexadecanoyl-2-(5Z,8Z,11Z,14Z-eicosatetraenoyl)-sn-glycero-3-phosphoethanolamine + H2O => H+ + (5Z,8Z,11Z,14Z)-eicosatetraenoate + 1-hexadecanoyl-sn-glycero-3-phosphoethanolamine [RHEA:40432]
- H2O + 1-hexadecanoyl-2-(9Z,12Z-octadecadienoyl)-sn-glycero-3-phosphoethanolamine => 1-hexadecanoyl-sn-glycero-3-phosphoethanolamine + (9Z,12Z)-octadecadienoate + H+ [RHEA:40816]